Organism: Homo sapiens
Category: Metabolic

Compounds and other labels in the diagram
Amino acids; Protein

Pathway: Turnip Drug Metabolism (SMP0128501)